Regulon: AcrR regulon
Organism: Edwardsiella tarda EIB202
Source: RegPrecise 3
Regulator type: Transcription factor
Regulation mode: repressor
Size: 3 genes in 2 operons
Method: comparative genomics reconstruction; positions are relative to the first gene's start codon
Biological process: Multidrug resistance
Effector: Rhodamine 6G; Ethidium bromide; Proflavin
Regulator family: TetR
Regulator locus tag: ETAE_1012
Regulog: AcrR - Enterobacteriales

Regulated operons:
- acrA-acrB. Site: TACATGCATTGATGAATGTATGTA at -113 (score 7.4). Genes: acrA (ETAE_1011): acriflavine resistance protein A; acrB (ETAE_1010): acriflavin resistance protein B.
- acrR. Site: TACATACATTCATCAATGCATGTA at -52 (score 6.9). Genes: acrR (ETAE_1012): acrAB operon repressor.
